mir200a (ZFIN:ZDB-MIRNAG-070111-6)
GO-CAM causal activity model. Organism: Danio rerio.

Annotated activities:
- mir200a acts causally upstream of or within protein targeting to membrane [genetic interaction: PMID 19332888]
- mir200a acts causally upstream of or within taste bud formation [genetic interaction: PMID 21791527]
- mir200a acts causally upstream of or within response to salt stress [genetic interaction: PMID 19332888]
- mir200a acts causally upstream of or within receptor clustering [genetic interaction: PMID 19332888]
- mir200a acts causally upstream of or within flagellated sperm motility [genetic interaction: PMID 29579206]
- mir200a acts causally upstream of or within sodium ion homeostasis [genetic interaction: PMID 19332888]
- mir200a acts causally upstream of or within nose development [genetic interaction: PMID 18184563]